gamma-Cystathionase Deficiency (CTH)
Source: PathBank, through Pathway Commons. Organism: Homo sapiens.
The pairs below are inferred automatically from reactions and complexes. Any citations are for those, not for the pair itself.

Network:
CBS catalyses a step that precedes the step catalysed by CTH [PMID 681363, 6456763, 10052942, 10212249, 11524006, 19261609 and 1 more].
water is consumed under control of CTH.
Each of L-serine, homocysteine is consumed under control of CBS.
L-cystathionine is consumed under control of CTH [PMID 10212249, 10727430, 15189131, 19261609].
water is used to produce 2-oxobutanoic acid, L-cysteine, ammonia.
L-serine is used to produce water; L-cystathionine [PMID 681363, 9790750].
homocysteine is used to produce L-cystathionine, water.
L-cystathionine is used to produce 2-oxobutanoic acid, ammonia [PMID 10212249, 19261609]; L-cysteine [PMID 10727430, 15189131].
CBS controls production of water; L-cystathionine [PMID 10052942, 11524006].
CTH controls production of ammonia [PMID 6456763, 10212249, 11578145, 16037612, 16444005, 17451884 and 2 more]; L-cysteine [PMID 10727430, 15189131]; 2-oxobutanoic acid [PMID 6456763, 10212249, 11578145, 16037612, 16444005, 19261609].
water reacts with L-cystathionine.
L-serine reacts with homocysteine.

Genes (2): CBS, CTH
Small molecules (7): 2-oxobutanoic acid; L-cystathionine; L-cysteine; L-serine; ammonia; homocysteine; water